Activation of PTH1R alleviates epididymitis and orchitis through Gq and Beta-arrestin-1 pathways
Activation of PTH1R alleviates epididymitis and orchitis through Gq and β-arrestin-1 pathways. Ming-Wei Wang, et al. Proc Natl Acad Sci U S A. 2021 Nov 9;118(45):e2107363118. PMC8609314, F6

Schematic representation of PTH1R-mediated anti-inflammatory effects through Gq and β-arrestin-1 pathways. PTH1R is expressed in the Leydig cells of testis and the epithelial cells of the cauda of the epididymis. LPS or MuV infection in the testis and epididymis induces acute inflammatory responses as evidenced by the morphologic injury, increased cell apoptosis, and aberrant production of inflammatory factors such as TNF-α, IL6, MCP1, and CXCL10. Activation of PTH1R by ABL, an FDA-approved drug for postmenopausal osteoporosis, effectively alleviates MuV- or LPS-induced inflammation in the testis and epididymis mainly through combined Gαq-PLC-PKC and β-arrestin-1 signaling–dependent mechanisms. The Gs-cAMP pathway partially contributes to this anti-inflammatory process. AC, adenylyl cyclase; PLC, phospholipase C; PKC, protein kinase C; RO-318220, a specific PKC inhibitor; and YM-254890, a specific Gαq inhibitor.

Automatic matches of the figure's words to Homo sapiens gene names (unchecked): PTH1R, IL6, TNF, CXCL10
Automatic matches of the figure's words to Mus musculus gene names (unchecked): Gy, Pth1r, ac, Il6, Tnf, Cxcl10
